Pathway figure: Proposed catalytic pathway
Paper: Ligand-Enabled Triple C–H Activation Reactions: One-Pot Synthesis of Diverse 4-Aryl-2-quinolinones from Propionamides. Youqian Deng, et al. Angew Chem Int Ed Engl. ;53(26):6692-6695. PMC4114037, S3
